Complex: Cltrn-Slc6a18 complex
Organism: Mus musculus
Source: CORUM 5.0

Subunits:
- Cltrn
- Slc6a18